CXCL signalling
Organism: Homo sapiens
Source: CellChatDB v2

Ligand -> receptor pairs (+ joins subunits):
- CXCL1 -> ACKR1 (secreted signaling; PMID 26740381)
- CXCL2 -> ACKR1 (secreted signaling; PMID 26740381)
- CXCL3 -> ACKR1 (secreted signaling; PMID 26740381)
- CXCL5 -> ACKR1 (secreted signaling; PMID 26740381)
- CXCL6 -> ACKR1 (secreted signaling; PMID 26740381)
- CXCL8 -> ACKR1 (secreted signaling; PMID 26740381)
- CXCL9 -> ACKR1 (secreted signaling; PMID 26740381)
- CXCL10 -> ACKR1 (secreted signaling; PMID 26740381)
- CXCL11 -> ACKR1 (secreted signaling; PMID 26740381)
- CXCL13 -> ACKR1 (secreted signaling; PMID 26740381)
- CXCL1 -> CXCR1 (secreted signaling; KEGG: hsa04060)
- CXCL2 -> CXCR1 (secreted signaling; KEGG: hsa04060)
- CXCL3 -> CXCR1 (secreted signaling; KEGG: hsa04060)
- CXCL5 -> CXCR1 (secreted signaling; KEGG: hsa04060)
- CXCL6 -> CXCR1 (secreted signaling; KEGG: hsa04060)
- CXCL8 -> CXCR1 (secreted signaling; KEGG: hsa04060)
- CXCL1 -> CXCR2 (secreted signaling; KEGG: hsa04060)
- CXCL2 -> CXCR2 (secreted signaling; KEGG: hsa04060)
- CXCL3 -> CXCR2 (secreted signaling; KEGG: hsa04060)
- CXCL5 -> CXCR2 (secreted signaling; KEGG: hsa04060)
- CXCL6 -> CXCR2 (secreted signaling; KEGG: hsa04060)
- CXCL8 -> CXCR2 (secreted signaling; KEGG: hsa04060)
- PPBP -> CXCR2 (secreted signaling; KEGG: hsa04060)
- PF4V1 -> CXCR3 (secreted signaling; KEGG: hsa04060)
- CXCL9 -> CXCR3 (secreted signaling; KEGG: hsa04060)
- CXCL10 -> CXCR3 (secreted signaling; KEGG: hsa04060)
- CXCL11 -> CXCR3 (secreted signaling; KEGG: hsa04060)
- CXCL13 -> CXCR3 (secreted signaling; KEGG: hsa04060)
- PF4 -> CXCR3 (secreted signaling; KEGG: hsa04060)
- CXCL12 -> CXCR4 (secreted signaling; KEGG: hsa04060)
- CXCL11 -> ACKR3 (secreted signaling; KEGG: hsa04060)
- CXCL12 -> ACKR3 (secreted signaling; KEGG: hsa04060)
- CXCL13 -> CXCR5 (secreted signaling; KEGG: hsa04060)
- CXCL16 -> CXCR6 (secreted signaling; KEGG: hsa04060)

Ligand-side genes: CXCL1 (Growth-regulated alpha protein); CXCL10 (C-X-C motif chemokine 10); CXCL11 (C-X-C motif chemokine 11); CXCL12 (Stromal cell-derived factor 1); CXCL13 (C-X-C motif chemokine 13); CXCL16 (C-X-C motif chemokine 16); CXCL2 (C-X-C motif chemokine 2); CXCL3 (C-X-C motif chemokine 3); CXCL5 (C-X-C motif chemokine 5); CXCL6 (C-X-C motif chemokine 6); CXCL8 (Interleukin-8); CXCL9 (C-X-C motif chemokine 9); PF4 (Platelet factor 4); PF4V1 (Platelet factor 4 variant); PPBP (Platelet basic protein)
Receptor genes: ACKR1 (Atypical chemokine receptor 1); ACKR3 (Atypical chemokine receptor 3); CXCR1 (C-X-C chemokine receptor type 1); CXCR2 (C-X-C chemokine receptor type 2); CXCR3 (C-X-C chemokine receptor type 3); CXCR4 (C-X-C chemokine receptor type 4); CXCR5 (C-X-C chemokine receptor type 5); CXCR6 (C-X-C chemokine receptor type 6)